Relations of Homo sapiens CICP14 in Comparative Toxicogenomics Database, through Pathway Commons

CICP14 is affected by aristolochic acid A [PMID 33212167].